Hyper-IgM Immunodeficiency Syndrome, Type 5
Organism: Homo sapiens
Source: DisGeNet, disease

Members (3):
- AICDA, CD40, UNG